whd, withered (Drosophila melanogaster)

Lipid-related gene in the LIPID MAPS Proteome Database (LMP008854). Gene ID 36109. UniProt Q7JQH9, Q9V3K9.

Synonyms: BEST:GH27794; CG12891; Cpt1; CPT1; CPTI; Dmel\CG12891; gh27794
Map Location: 47A9-47A11
Similarity: Belongs to the carnitine/choline acetyltransferase family.
GO function: carnitine O-palmitoyltransferase activity (IEA)
GO process: response to metal ion (IMP); response to oxidative stress (IMP); response to starvation (IMP)
GO component: endomembrane system (IDA)
Domains: Acyltransferase ChoActase/COT/CPT